Organism: Shewanella sp. (strain MR-4)

Sub-pathway: CoA from (R)-pantothenate
Step 1 of 5: Pantothenate kinase, gene coaA (Shewmr4_0183), UniProt Q0HNV3, EC 2.7.1.33
  (R)-pantothenate + ATP = (R)-4'-phosphopantothenate + ADP + H(+) [RHEA:16373]
  Location: Cytoplasm
  Evidence for the pathway: by sequence model
Step 4 of 5: Phosphopantetheine adenylyltransferase, gene coaD (Shewmr4_3888), UniProt Q0HDB6, EC 2.7.7.3
  (R)-4'-phosphopantetheine + ATP + H(+) = 3'-dephospho-CoA + diphosphate [RHEA:19801]
  Cofactors: Mg(2+)
  Location: Cytoplasm
  Function: Reversibly transfers an adenylyl group from ATP to 4'-phosphopantetheine, yielding dephospho-CoA (dPCoA) and pyrophosphate.
  Evidence for the pathway: by sequence model

Pathway: coenzyme A biosynthesis (cofactor biosynthesis) in Shewanella sp. (strain MR-4).
